Compound: Aurantio-obtusin beta-D-glucoside
KEGG compound C10303

Properties:
* Formula: C23H24O12
* Exact mass: 492.1268
* Mol weight: 492.43

Classification:
* Lipids > PK  Polyketides > PK13 Aromatic polyketides > PK1304 Anthracenes and phenanthrenes
* Phytochemical compounds > Polyketides > Anthraquinones > Anthraquinone type
* Glycosides > O-glycosides > Anthraquinone glycosides

Cross-references:
* CAS: 129025-96-3
* PubChem: 12489
* KNApSAcK: C00002796
* NIKKAJI: J2.773.010H
